A lipid-related gene of Mus musculus (LIPID MAPS Proteome Database).

GO process: phosphatidylinositol dephosphorylation (IEA)
GO component: extracellular vesicular exosome (IEA)
Domains: Endonuclease/exonuclease/phosphatase; Inositol polyphosphate-related phosphatase

Name of this entry: Inpp5a, inositol polyphosphate-5-phosphatase A (Mus musculus).